Glycan: (Gal)2 (GlcNAc)4 (LFuc)1 (Man)3 (Neu5Ac)2 (Asn)1
KEGG glycan G10715

## Properties
  Mass: 2352.2 (Asn)
  Composition: (Gal)2 (GlcNAc)4 (LFuc)1 (Man)3 (Neu5Ac)2 (Asn)1

## Cross-references
  CCSD
  GlyTouCan: G59655SA
  JCGGDB: JCGG-STR012715
